Reaction catalysed:
- (E)-4-coumaroyl-CoA + 2-oxoglutarate + O2 = (E)-2,4-dihydroxycinnamoyl-CoA + succinate + CO2
Rhea reactions: (E)-4-coumaroyl-CoA + 2-oxoglutarate + O2 = (E)-2,4-dihydroxycinnamoyl-CoA + succinate + CO2 (RHEA:57868)
Cofactors recorded on its proteins: L-ascorbate (6), Fe(2+) (6)
Pathways recorded on its proteins:
- Phenylpropanoid metabolism (6)

Swiss-Prot proteins (6 in 2 organisms):
- Ipomoea batatas (Sweet potato) (Convolvulus batatas): F6H2-1-1 (G9M9M4), F6H2-2-1 (G9M9M3), F6H2-1-8 (G9M9M5)
- Ruta graveolens (Common rue): DIOX1 (A0A023GS28), DIOX2 (A0A023GS29), DIOX4 (W5QJZ5)

This is EC 1.14.11.62, trans-4-coumaroyl-CoA 2'-hydroxylase.
Class: Oxidoreductases (EC 1.-.-.-) > Acting on paired donors, with incorporation or reduction of molecular oxygen. The oxygen incorporated need not be derived from O2 (EC 1.14.-.-) > With 2-oxoglutarate as one donor, and incorporation of one atom each of oxygen into both donors (EC 1.14.11.-)
Comments:
- Requires iron(II) and ascorbate.
- The product spontaneously undergoes trans-cis isomerization followed by lactonization and cyclization, liberating CoA and forming umbelliferone.
- The enzymes from the plants Ruta graveolens and Ipomoea batatas also act on trans-feruloyl-CoA (cf. EC 1.14.11.61).
